PLCD3 (phospholipase C, delta 3)
Signalling relations curated in SPIKE. Organism: Homo sapiens.

- Member of: PLC-delta (family)
- Interacts with: SKIL (Y2H) [PMID 15231748]